S-Acetyldihydrolipoamide (cpd00836) in ModelSEED biochemistry

formula C10H19NO2S2, charge 0, mass 249.0; SMILES CC(=O)SC(CCS)CCCCC(N)=O; InChIKey ARGXEXVCHMNAQU-UHFFFAOYSA-N

Synonyms: 6-S-Acetyldihydrolipoamide

KEGG C01136; MetaCyc S-ACETYLDIHYDROLIPOAMIDE; BiGG adhlam

Formed in:
- Pyruvate + H+ + Lipoamide <=> CO2 + S-Acetyldihydrolipoamide (rxn01242, EC 1.2.4.1)
- Acetyl-CoA + Dihydrolipoamide <=> CoA + S-Acetyldihydrolipoamide (rxn01871, EC 2.3.1.12)
- Lipoamide + 2-Hydroxyethyl-ThPP <=> TPP + S-Acetyldihydrolipoamide (rxn02342, EC 1.2.4.1)